Pathway: 2-deoxy-D-ribose 1-phosphate degradation
Organism: Bacillus subtilis (strain 168)

Class: Carbohydrate degradation

Sub-pathway: D-glyceraldehyde 3-phosphate and acetaldehyde from 2-deoxy-alpha-D-ribose 1-phosphate
Step 1 of 2: Phosphopentomutase, gene drm (BSU23500), UniProt P46353, EC 5.4.2.7
  2-deoxy-alpha-D-ribose 1-phosphate = 2-deoxy-D-ribose 5-phosphate [RHEA:27658]
  alpha-D-ribose 1-phosphate = D-ribose 5-phosphate [RHEA:18793]
  Cofactors: Mn(2+)
  Location: Cytoplasm
  Function: Isomerase that catalyzes the conversion of deoxy-ribose 1-phosphate (dRib-1-P) and ribose 1-phosphate (Rib-1-P) to deoxy-ribose 5-phosphate (dRib-5-P) and ribose 5-phosphate (Rib-5-P), respectively.
  Evidence for the pathway: by sequence model
Step 2 of 2: Deoxyribose-phosphate aldolase, gene deoC (BSU39420), UniProt P39121, EC 4.1.2.4
  2-deoxy-D-ribose 5-phosphate = D-glyceraldehyde 3-phosphate + acetaldehyde [RHEA:12821] PMID:8550462
  Location: Cytoplasm
  Evidence for the pathway: by sequence model
